Rhythms of life: circadian disruption and brain disorders across the lifespan
Rhythms of life: circadian disruption and brain disorders across the lifespan. Ryan W. Logan, et al. Nat Rev Neurosci. 2019 Jan;20(1):49-65. PMC6338075, Fig. 5 |

The ventral tegmental area (VTA)–nucleus accumbens (NAc) circuitry is regulated by a local molecular clock, which controls the transcription of genes involved in the dopamine (DA) signalling pathway, including those encoding: tyrosine hydroxylase (TH), the major rate-limiting enzyme converting tyrosine to the DA precursor l-dihydroxyphenylalanine (l-DOPA); cholecystokinin (CCK), a neuropeptide released from presynaptic DA terminals to suppress further DA release; and monoamine oxidase A (MAOA), a mitochondrial enzyme used to metabolize monoamine neurotransmitters, including DA. For example, the circadian transcription factors of circadian locomotor output cycles protein kaput (CLOCK) and brain and muscle ARNT-like 1 (BMAL1) form heterodimers and recruit the metabolic sensor and histone acetylase sirtuin 1 (SIRT1) to the enhancer box (E-box) within the TH promoter to repress transcription by cAMP response element-binding protein (CREB). CREB activates TH transcription via the CRE site, located proximal to the transcription start site and the circadian E-box. In addition, CLOCK is capable of binding the E-box within the Cck promoter to promote the transcription of Cck in the VTA. Mixed lineage leukaemia protein 1 (MLL1) is also recruited to CLOCK–BMAL1 heterodimers to promote the transcription of target genes via histone acetylation. REV-ERBα (REV) also represses transcription by binding the REV-ERB response element (RRE) promoter site in antiphase with the transcription factor NURR1 at the NURR1 binding motif, NBRE. Presynaptic dopamine 2 receptors (D2Rs) may also be regulated by the molecular clock. Diurnal rhythms of dopamine, glutamate and GABA levels, as well as of the expression and activity of their receptors, are present in the NAc, potentially temporally gating and promoting neuronal responses during certain times of day. DAT, DA transporter; DOPAC, 3–4-dihydroxyphenylacetic acid; GABAR, GABA receptor; Glu, glutamate; GluR, glutamate receptor (ionotropic).

Candidate Homo sapiens genes, from OCR of the figure and alias matching: TH, CCK, MAOA, BMAL1, CLOCK, SIRT1
